KHDRBS1: pathway-derived functional interactions
Reactome functional interaction network. Organism: Homo sapiens.

KHDRBS1 is acted on by [expression control] MAX.
KHDRBS1 is functionally linked, without direction, to [same complex, shared input] JAK2, PTK6.
KHDRBS1 is functionally linked, without direction, to [same reaction] MAPK3.